MNXR166391: O-phosphoseryl-tRNA(Sec) kinase

Reaction: L-seryl-tRNA(Sec) (MNXM1091305) + ATP (MNXM3) = O-phospho-L-seryl-tRNA(Sec) (MNXM1091347) + ADP (MNXM40333)
Not balanced or not checked.
Compounds:
- L-seryl-tRNA(Sec) (MNXM1091305; rheaG:9742)
- ATP (MNXM3; chebi:30616), C10H12N5O13P3, charge -4, SMILES NC1=NC=NC2=C1N=CN2[C@@H]1O[C@H](COP(=O)([O-])OP(=O)([O-])OP(=O)([O-])[O-])[C@@H](O)[C@H]1O
- O-phospho-L-seryl-tRNA(Sec) (MNXM1091347; rheaG:9947)
- ADP (MNXM40333; chebi:456216), C10H12N5O10P2, charge -3, SMILES NC1=NC=NC2=C1N=CN2[C@@H]1O[C@H](COP(=O)([O-])OP(=O)([O-])[O-])[C@@H](O)[C@H]1O
EC numbers: 2.7.1.164 (O-phosphoseryl-tRNA(Sec) kinase)

The same reaction in each source database:
- Rhea 25037: L-seryl-tRNA(Sec) + ATP = O-phospho-L-seryl-tRNA(Sec) + ADP
